Type: protein
Organism: Homo sapiens

Curated causal relations that act on it:
1. NTRK1 (High affinity nerve growth factor receptor) up-regulates [this protein] by binding.
  Evidence (PMID 10092678; Homo sapiens): The signaling adapter frs-2 competes with shc for binding to the nerve growth factor receptor trka:a model for discriminating proliferation and differentiation
2. RET (Proto-oncogene tyrosine-protein kinase receptor Ret) up-regulates [this protein] by binding.
  Evidence (PMID 11360177; Homo sapiens): Tyrosine 1062 in ret provides a site for the interaction of multiple signaling molecules and that the balance of shc and snt/[this protein] binding may affect the nature of the intracellular signaling for cell proliferation, differentiation and survival induced by activated ret
3. FGFR1 (Fibroblast growth factor receptor 1) up-regulates the activity of [this protein] by phosphorylation at Tyr196 (AEEQVHTyVNTTGVQ).
  Evidence (PMID 25394172; Homo sapiens): As shown in xref , wild type FGFR1c phosphorylated [this protein]α on tyrosine 196 whereas the V429E mutant did not.
  Evidence (PMID 9182757; Rattus norvegicus, L-6 myoblast cell): In this report, we demonstrate that FGF stimulation induces tyrosine phosphorylation of a novel lipid anchored docking protein, termed [this protein], that forms a complex with Grb2/Sos, thus linking FGF-receptor activation to the Ras/MAPK signaling pathway.
4. FGFR2 (Fibroblast growth factor receptor 2) up-regulates the activity of [this protein] by phosphorylation.
  Evidence (PMID 9182757; Rattus norvegicus, L-6 myoblast cell): In this report, we demonstrate that FGF stimulation induces tyrosine phosphorylation of a novel lipid anchored docking protein, termed [this protein], that forms a complex with Grb2/Sos, thus linking FGF-receptor activation to the Ras/MAPK signaling pathway.
5. FGFR4 (Fibroblast growth factor receptor 4) up-regulates the activity of [this protein] by phosphorylation.
  Evidence (PMID 9182757; Rattus norvegicus): In this report, we demonstrate that FGF stimulation induces tyrosine phosphorylation of a novel lipid anchored docking protein, termed [this protein], that forms a complex with Grb2/Sos, thus linking FGF-receptor activation to the Ras/MAPK signaling pathway.
6. INSR (Insulin receptor) up-regulates the activity of [this protein] by phosphorylation.
  Evidence (PMID 10650943; Homo sapiens): We found that insulin receptor can directly phosphorylate [this protein].
7. CBL (E3 ubiquitin-protein ligase CBL) down-regulates [this protein] by ubiquitination.
  Evidence (PMID 11997436; Homo sapiens): The experiments presented in this report illustrate that in response to fgf stimulation, cbl is recruited by grb2 binding to the [this protein]_ multiprotein complex, resulting in ubiquitination of [this protein]_ and fgfr. grb2 functions as a link between [this protein]_ and cbl;grb2 is bound to tyrosine-phosphorylated [this protein]_ by means of its sh2 domain and to a proline-rich region in the c terminus of cbl by means of its sh3 domains.

Regulated entity: FRS2
Identifier: Q8WU20
Protein name: Fibroblast growth factor receptor substrate 2